Reaction: FMNH2(2-) (CHEBI:57618) + 2-C-methyl-D-erythritol 2,4-cyclic diphosphate(2-) (CHEBI:58483) => FMN(3-) (CHEBI:58210) + water (CHEBI:15377) + 2 hydron (CHEBI:15378) + (2E)-4-hydroxy-3-methylbut-2-enyl diphosphate(3-) (CHEBI:128753)

Catalytic residues:
- Glu232 (Glu232 in PDB 4s38 chain A, CATH 3.20.20.20): proton acceptor, proton donor

Mechanism proposal 1 (rating 3 of 3): Glu232 initiates the reaction by removing a proton from the MEcPP C3 hydroxyl group, forming an alkoxide complex. IspG catalyzes positional isotopic exchange of the MEcPP's external diphosphate oxygen atoms that causes a reversible C2-O bond cleavage and ring opening. This C2 atom then turns to a carbocation and then to a radical state, mediated by the first electron transfer from FMN via the [Fe4S4]2+/3+ cluster. The second electron transfer creates a carbanion which then forms a double bond with C3. Lastly, the C3 oxygen is protonated by Glu232 and freed to the solution creating the final product HMBPP.
Step 1. Glu232 moves into proximity of the MEcPP C3 hydroxyl group. This amino acid then accepts a proton released on formation of the alkoxide complex.
Step 2. IspG catalyzes positional isotopic exchange of the MEcPP's external diphosphate oxygen atoms that causes a reversible C2-O bond cleavage and ring opening. The C2 atom turns to a carbocation.
Step 3. The carbocation turns to a radical state, mediated by the first electron transfer from FMN via the [Fe4S4]2+/3+ cluster.
Step 4. The second electron transfer creates a carbanion and the loose phosphate gets protonated from the solution.
Step 5. The C2 carbanion then forms a double bond with C3, which in the same time loses its oxygen. The C3 oxygen is lost by protonation from Glu232 and afterwards the solution.
Chemical components: intermediate terminated, radical propagation, electron transfer, radical formation, decyclisation, electron relay, intramolecular rearrangement, intermediate formation, proton transfer, intramolecular elimination, radical termination
References: doi:https://doi.org/10.1016/j.jmb.2015.04.002; doi:10.1016/s0014-5793(02)03725-0; doi:https://doi.org/10.1073/pnas.0337742100

The enzyme is 4-hydroxy-3-methylbut-2-en-1-yl diphosphate synthase (IspG) (EC 1.17.7.3), M-CSA entry 991. Reference protein: ispG (Q5SLI8) of Thermus thermophilus (strain ATCC 27634 / DSM 579 / HB8).
4-hydroxy-3-methylbut-2-en-1-yl diphosphate (HMBPP) synthase is part of a non-mevalonate biosynthesis terpene pathway called the MEP pathway. This is an essential pathway for isoprenoid biosynthesis in many human pathogens while also being absent in humans and therefore is of interest for drug development. Specifically it converts 2-C-methyl-D-erythritol 2,4-cyclic diphosphate (MEcPP) to HMBPP by reductive dehydroxylation.
